syringin
Mus musculus, Comparative Toxicogenomics Database, MeSH C028305

Interactions in context:
- syringin inhibits the reaction [Ovalbumin results in increased expression of CCL11 protein] (PMID 33146439)
- syringin inhibits the reaction [Ovalbumin results in increased expression of IFNG protein] (PMID 33146439)
- syringin inhibits the reaction [Ovalbumin results in increased expression of IL13 protein] (PMID 33146439)
- syringin inhibits the reaction [Ovalbumin results in increased expression of IL4 protein] (PMID 33146439)
- syringin inhibits the reaction [Ovalbumin results in increased expression of IL5 protein] (PMID 33146439)
- syringin inhibits the reaction [Ovalbumin results in increased expression of IL6 protein] (PMID 33146439)
- syringin inhibits the reaction [Ovalbumin results in increased activity of MPO protein] (PMID 33146439)
- syringin inhibits the reaction [Ovalbumin results in increased expression of and results in increased phosphorylation of NFKBIA protein] (PMID 33146439)
- syringin inhibits the reaction [Ovalbumin results in increased expression of and results in increased phosphorylation of RELA protein] (PMID 33146439)
- syringin inhibits the reaction [Ovalbumin results in increased expression of TNF protein] (PMID 33146439)

Effects on cell and tissue processes:
- syringin inhibits the reaction [[Ovalbumin affects glutathione metabolic process] which results in decreased abundance of Glutathione], in Lung (PMID 33146439)
- syringin inhibits the reaction [[Ovalbumin affects icosanoid metabolic process] which results in increased abundance of Thromboxane B2], in Lung (PMID 33146439)
- syringin inhibits the reaction [Ovalbumin results in increased leukocyte migration involved in inflammatory response], in Lung (PMID 33146439)
- syringin inhibits the reaction [[Ovalbumin affects lipid catabolic process] which results in increased abundance of Malondialdehyde], in Lung (PMID 33146439)
- syringin inhibits the reaction [[Ovalbumin affects nitric oxide metabolic process] which results in increased abundance of Nitric Oxide], in Lung (PMID 33146439)
- syringin inhibits the reaction [Ovalbumin results in decreased superoxide dismutase activity], in Lung (PMID 33146439)
